# SUV39H1
Type: protein
Organism: Homo sapiens
Identifier: O43463
Protein name: Histone-lysine N-methyltransferase SUV39H1

Curated causal relations that act on it:
1. PAX7-FOXO1 (fusion protein) increases the expression of SUV39H1 by transcriptional regulation (indirect).
  Evidence (PMID 23435416; Homo sapiens): In addition, KMT1A has recently been shown to play a role in ARMS by inhibiting myogenic differentiation. Although not shown directly, the authors speculated that KMT1A levels may be regulated by PAX3-FOXO1, as KMT1A expression was only increased on induction of differentiation in PAX3-FOXO1 positive cell lines
2. CCAR2 (Cell cycle and apoptosis regulator protein 2) down-regulates the activity of SUV39H1 by binding.
  Evidence (PMID 26158765): Besides SIRT1, CCAR2 inhibits the activity of the histone-modifying enzymes SUV39H1 and HDAC3 [9, 10], thus playing an important role in chromatin structure regulation.
3. MDM2 (E3 ubiquitin-protein ligase Mdm2) destabilizes SUV39H1 by ubiquitination.
  Evidence (PMID 23376847; Homo sapiens): A recent report showed that the p53 inducible E3 ligase MDM2 causes SUV39H1 degradation. Furthermore, it was reported that MDM2 can ubiquitinate and degrade SUV39H1.